RN7SL470P (Homo sapiens): relations recorded in Comparative Toxicogenomics Database

RN7SL470P is affected by S-(1,2-dichlorovinyl)-L-cysteine [PMID 35811015]; lipopolysaccharide [PMID 35811015].